mpped2 (ZFIN:ZDB-GENE-030131-8903)
GO-CAM causal activity model. Organism: Danio rerio.

Annotated activities:
- mpped2 acts causally upstream of or within podocyte development [mutant phenotype: PMID 22479191]
Other statements:
- mpped2 has no recorded location [no data found: GO_REF:0000015]